HrcA regulon
Thermotoga sp. RQ2, RegPrecise 3

Biological process: Heat shock response
Effector: Heat shock
Regulator family: HrcA
Regulator locus tag: TRQ2_0076
Regulog: HrcA - Thermotogales
Regulator type: Transcription factor
Regulation mode: repressor
Size: 8 genes in 4 operons
Method: comparative genomics reconstruction; positions are relative to the first gene's start codon

Regulated operons:
- hrcA-grpE-dnaJ. Site: TTAGCACTCAAAAGAAGGGAGTGCTAA at -30 (score 6.5). Genes: hrcA (TRQ2_0076): Heat shock response regulator, HrcA family; grpE (TRQ2_0077): Heat shock protein; dnaJ (TRQ2_0078): Chaperone Hsp40.
- dnaK-hsp20. Site: TTATCATTCAAAAGTTTCATTTGCTAT at -179 (score 5.9). Genes: dnaK (TRQ2_0558): Chaperone Hsp70; hsp20 (TRQ2_0557): Chaperone Hsp20.
- clpA. Site: TTATCAAACGTAAGATTTAAGTGCTAA at -51 (score 6.3). Genes: clpA (TRQ2_0054): Chaperone protein.
- groS-groL. Site: TTAGCAGTCGAACGATGAGAGTGCTAA at -48 (score 6.4). Genes: groS (TRQ2_0431): GroES chaperonin; groL (TRQ2_0430): GroEL chaperonin.
